A biosynthetic gene cluster
Organism: Aspergillus mulundensis (NCBI taxon 1810919)
Biosynthetic class: NRPS, Type I
Locus: KP742486.1, positions 1-57000
Annotation: completeness unknown, quality questionable.

Genes, in cluster order
- htyD (AKJ70936.1; 838 aa, - strand): aconitase
- htyC (AKJ70937.1; 356 aa, - strand): isopropyl malate dehydrogenase
- htyB (AKJ70938.1; 387 aa, + strand): transaminase. domain order Aminotran_4
- htyA (AKJ70939.1; 580 aa, + strand): isopropyl malate synthase. predicted role: biosynthetic; domains HMGL-like
- AKJ70940.1 (329 aa, - strand): non-heme iron a-ketoglutarate dependent dioxygenase. predicted role: biosynthetic, additional; domains 2OG-FeII_Oxy
- AKJ70941.1 (569 aa, - strand): cytochrome P450. predicted role: biosynthetic, additional; domains p450
- AKJ70942.1 (7222 aa, + strand): non-ribosomal peptide synthetase. predicted role: biosynthetic; domain order PP-binding - Condensation_DCL - AMP-binding - PCP - Condensation_DCL - AMP-binding - PCP - Condensation_DCL - AMP-binding - PCP - Condensation_DCL - AMP-binding - PCP - Condensation_DCL - AMP-binding - PCP - Condensation_DCL - AMP-binding - PCP - Condensation_DCL
- AKJ70943.1 (331 aa, + strand): non-heme iron a-ketoglutarate dependent dioxygenase. predicted role: biosynthetic, additional; domains 2OG-FeII_Oxy
- AKJ70944.1 (502 aa, + strand): cytochrome P450. predicted role: biosynthetic, additional; domains p450
- AKJ70945.1 (562 aa, - strand): AMP-dependent CoA ligase. predicted role: biosynthetic, additional; domain order AMP-binding
- AKJ70946.1 (655 aa, + strand): hypothetical protein
- AKJ70947.1 (357 aa, - strand): non-heme iron a-ketoglutarate dependent dioxygenase. predicted role: biosynthetic, additional; domains 2OG-FeII_Oxy
- AKJ70948.1 (1486 aa, + strand): multidrug transporter (ABC). predicted role: transport

References: PMID 26024901, doi:10.7164/antibiotics.40.275

This cluster makes mulundocandin (MIBiG BGC0002611).

Compounds
- mulundocandin: SMILES CC[C@H](C)CCCCCCCCCCC(=O)N[C@H]1C[C@@H]([C@@H](NC(=O)[C@H]2[C@@H]([C@@H](CN2C(=O)[C@H](NC(=O)[C@@H](NC(=O)[C@@H]3C[C@@H](CN3C(=O)[C@H](NC1=O)[C@H](C)O)O)[C@H]([C@H](C4=CC=C(C=C4)O)O)O)CO)C)O)O)O; bioactivity: antifungal at 0.97 µg/mL; database ids npatlas:NPA020824